# whcE regulon

Organism: Corynebacterium glutamicum ATCC 13032
Source: Abasy Atlas

Activated targets (6):
- cg0695, hypothetical protein: weak evidence
- SpiE-WhcE: strong evidence
- whcA (cg0337), regulatory protein (WHIB-related protein): weak evidence
- trxB (cg3422), thioredoxin reductase: weak evidence
- cg3423, thioredoxin: weak evidence
- cg3424, N-acetymuramyl-L-alanine amidase: weak evidence

Regulator gene: cg0878
